Organism: Homo sapiens
Source: UniProt tissue, tissue

Members (3):
1. ADSS1, ARHGAP45, PASD1

Category: Solid tumors